Pathway figure: Signaling pathways of sunitinib and sorafenib cardiotoxicity
Paper: Cardiovascular Safety of VEGF-Targeting Therapies: Current Evidence and Handling Strategies. Fabio Girardi, et al. Oncologist. 2010 Jul;15(7):683-694. PMC3228010, Figure 1
Automatic matches of the figure's words to Homo sapiens gene names (unchecked): RAF1, BAD, MTOR, EEF2, BAX

Caption: Signaling pathways of sunitinib and sorafenib cardiotoxicity. Sunitinib, by inhibiting the ribosomal S6 kinase (RSK), allows the release of the proapoptotic factor BCL2-associated death promoter (BAD) from RSK inactivation; BAD interacts with BCL2 associated X protein (BAX), which, in turn, causes the release of cytochrome c (Cyt C), leading to caspase activation and cell death. Moreover, sunitinib, counteracting adenosine monophosphate activated protein kinase (AMPK), fosters protein translation and lipid biosynthesis through eukaryotic elongation factor 2 (EEF2), mammalian target of rapamycin (mTOR), and acetyl coenzyme A carboxylase (ACC). Sorafenib, preventing v-raf-1 murine leukemia viral oncogene homolog 1 (RAF1)/extracellular signal regulated kinase (ERK) formation, disrupts the ERK-mediated prosurvival pathway; furthermore, sorafenib, inhibiting the proapoptotic kinases apoptosis signal-regulating kinase 1 (ASK1) and mammalian sterile 20 kinase 2 (MST2), through RAF1, triggers cell death.
